Ligand: gamma-Linolenic acid
Organism: Mus musculus

Receptors in cell-cell communication lists:
1. Slc27a5 (Long-chain fatty acid transport protein 5): listed by MEBOCOST; metabolite transporter